PIS1 (SGD:S000006317)
GO-CAM causal activity model. Organism: Saccharomyces cerevisiae S288C.

Annotated activities:
- PIS1 has CDP-diacylglycerol-inositol 3-phosphatidyltransferase activity [direct assay: PMID 3005284]
- PIS1 acts in phosphatidylinositol biosynthetic process [mutant phenotype: PMID 6088233]
Other statements:
- PIS1 (located in Golgi apparatus) [direct assay: PMID 8543066]
- PIS1 (located in endoplasmic reticulum) [high throughput direct assay: PMID 26928762]
- PIS1 (located in membrane) [direct assay: PMID 6274497]
- PIS1 (located in mitochondrial outer membrane) [direct assay: PMID 3005242]
- PIS1 (located in mitochondrion) [high throughput direct assay: PMID 16823961]